RSVA405
Rattus norvegicus, Comparative Toxicogenomics Database, MeSH C570843

Interactions in context:
- RSVA405 inhibits the reaction [[Oxygen deficiency co-treated with Blood Glucose deficiency] results in increased expression of IL1B mRNA] (PMID 25214260)
- RSVA405 inhibits the reaction [[Oxygen deficiency co-treated with Blood Glucose deficiency] results in increased expression of IL6 mRNA] (PMID 25214260)
- RSVA405 inhibits the reaction [[Oxygen deficiency co-treated with Blood Glucose deficiency] results in increased expression of NOS2 protein] (PMID 25214260)
- RSVA405 inhibits the reaction [[Oxygen deficiency co-treated with Blood Glucose deficiency] results in increased expression of TNF mRNA] (PMID 25214260)

Effects on cell and tissue processes:
- RSVA405 inhibits the reaction [[Oxygen deficiency co-treated with Blood Glucose deficiency] results in decreased creatinine metabolic process], in Serum (PMID 25214260)
- RSVA405 inhibits the reaction [[[Oxygen deficiency co-treated with Blood Glucose deficiency] results in decreased creatinine metabolic process] which results in increased abundance of Creatinine], in Serum (PMID 25214260)
- RSVA405 inhibits the reaction [[Oxygen deficiency co-treated with Blood Glucose deficiency] results in increased positive regulation of apoptotic process], in Kidney (PMID 25214260)
- RSVA405 inhibits the reaction [[Oxygen deficiency co-treated with Blood Glucose deficiency] results in increased protein oxidation], in Kidney (PMID 25214260)
- RSVA405 inhibits the reaction [[Oxygen deficiency co-treated with Blood Glucose deficiency] results in decreased urate metabolic process], in Serum (PMID 25214260)
- RSVA405 inhibits the reaction [[[Oxygen deficiency co-treated with Blood Glucose deficiency] results in decreased urate metabolic process] which results in increased abundance of Urea], in Serum (PMID 25214260)
